CellML model, repository biosimulations/biosimulations-physiome: Modeling the effects of treating diabetic wounds with engineered skin substitutes

Publication: PMID 17650100

This CellML version of the model runs in PCEnv to recreate the results in the published paper. The model has also been checked in COR and the units are consistent. This particular version of the model represents wound healing in a diabetic patient treated with Apligraf.
ABSTRACT: In this paper, a novel mathematical model of wound healing in both normal and diabetic cases is presented, focusing upon the effects of adding two currently available commercial engineered skin substitute therapies to the wound (Apligraf) and Dermagraft). Our work extends a previously developed model, which considers inflammatory and repair macrophage dynamics in normal and diabetic wound healing. Here, we extend the model to include equations for platelet-derived growth factor concentration, fibroblast density, collagen density, and hyaluronan concentration. This enables us to examine the variation of these components in both normal and diabetic wound healing cases, and to model the treatment protocols of these therapies. Within the context of our model, we find that the key component to successful healing in diabetic wounds is hyaluronan and that the therapies work by increasing the amount of hyaluronan available in the wound environment. The time-to-healing results correlate with those observed in clinical trials and the model goes some way to establishing an understanding of why diabetic wounds do not heal, and how these treatments affect the diabetic wound environment to promote wound closure.
The original paper reference is cited below:
Modeling the effects of treating diabetic wounds with engineered skin substitutes, Helen V. Waugh and Jonathan A. Sherratt, 2007, Wound Repair and Regeneration, 15, 556-565. PubMed ID: 17650100

Component phi_I
  values: phi_I = 200 cells per mm3
  d(phi_I)/dtime = alpha * K_T + k1 * k2 * phi_I * (1 - (k3 * (phi_I + phi_R) + k5 * F + k6 * C)) - d1 * phi_I
Component phi_R
  values: phi_R = 200 cells per mm3
  d(phi_R)/dtime = (1 - alpha) * K_T + k1 * k2 * phi_R * (1 - (k3 * (phi_I + phi_R) + k5 * F + k6 * C)) - d1 * phi_R
Component T
  values: T = 6 pg per mm3
  d(T)/dtime = k4 * phi_I + k7 * F + Apligraf - d2 * T
  Apligraf = {0 if time >= 0 and time < 28; 0.4 if time >= 28 and time < 29; 0 if time >= 29 and time < 35; 0.4 if time >= 35 and time < 36; 0 if time >= 36 and time < 42; 0.4 if time >= 42 and time < 43; 0 if time >= 43 and time < 49; 0.4 if time >= 49 and time < 50; 0 if time >= 50 and time < 56; 0.4 if time >= 56 and time < 57; otherwise 0}
Component P
  values: P = 2 pg per mm3
  d(P)/dtime = k8 * (phi_I + phi_R) + k9 * F + Apligraf - d3 * P
  Apligraf = {0 if time >= 0 and time < 28; 1 if time >= 28 and time < 29; 0 if time >= 29 and time < 35; 1 if time >= 35 and time < 36; 0 if time >= 36 and time < 42; 1 if time >= 42 and time < 43; 0 if time >= 43 and time < 49; 1 if time >= 49 and time < 50; 0 if time >= 50 and time < 56; 1 if time >= 56 and time < 57; otherwise 0}
Component F
  values: F = 50 cells per mm3
  d(F)/dtime = M_P + k10 * F * (1 - (k3 * (phi_I + phi_R) + k5 * F + k6 * C)) + Apligraf - d4 * F
  Apligraf = {0 if time >= 0 and time < 28; 1550 if time >= 28 and time < 29; 0 if time >= 29 and time < 35; 1550 if time >= 35 and time < 36; 0 if time >= 36 and time < 42; 1550 if time >= 42 and time < 43; 0 if time >= 43 and time < 49; 1550 if time >= 49 and time < 50; 0 if time >= 50 and time < 56; 1550 if time >= 56 and time < 57; otherwise 0}
Component C
  values: C = 10 microg per mm3
  d(C)/dtime = k11 * F * f_T * g_C + Apligraf - d5 * F * C
  Apligraf = {0 if time >= 0 and time < 28; 0.45 if time >= 28 and time < 29; 0 if time >= 29 and time < 35; 0.45 if time >= 35 and time < 36; 0 if time >= 36 and time < 42; 0.45 if time >= 42 and time < 43; 0 if time >= 43 and time < 49; 0.45 if time >= 49 and time < 50; 0 if time >= 50 and time < 56; 0.45 if time >= 56 and time < 57; otherwise 0}
Component H
  values: H = 0.01 microg per mm3
  d(H)/dtime = k12 * F + Apligraf - d6 * H
  Apligraf = {0 if time >= 0 and time < 28; 2.5 if time >= 28 and time < 29; 0 if time >= 29 and time < 35; 2.5 if time >= 35 and time < 36; 0 if time >= 36 and time < 42; 2.5 if time >= 42 and time < 43; 0 if time >= 43 and time < 49; 2.5 if time >= 49 and time < 50; 0 if time >= 50 and time < 56; 2.5 if time >= 56 and time < 57; otherwise 0}
Component K_T
  values: tau1 = -2.47 mm6 cells per pg3 day, tau2 = 21.94 mm3 cells per pg2 day, tau3 = 6.41 cells per pg per day, tau4 = 1.75 cells per mm3 per day
  K_T = tau1 * T^3 + tau2 * T^2 + tau3 * T + tau4
Component M_P
  values: tau1 = 15.333 mm6 cells per pg3 day, tau2 = -167.21 mm3 cells per pg2 day, tau3 = 452.38 cells per pg per day, tau4 = 2.6593 cells per mm3 per day
  M_P = tau1 * P^3 + tau2 * P^2 + tau3 * P + tau4
Component f_T
  values: tau1 = 0.0092 mm9 per pg3, tau2 = -0.1552 mm6 per pg2, tau3 = 0.6279 mm3 per pg, tau4 = 0.2527
  f_T = tau1 * T^3 + tau2 * T^2 + tau3 * T + tau4
Component g_C
  values: tau1 = -4.33e-10 mm9 per microg3, tau2 = 9e-07 mm6 per microg2, tau3 = -0.00055 mm3 per microg, tau4 = 0.13
  g_C = tau1 * C^3 + tau2 * C^2 + tau3 * C + tau4
Component model_parameters
  values: k1 = 0.05, k2 = 0.693 per day, k3 = 0.002 mm3 per cells, k4 = 0.07 pg per cells per day, k5 = 0.0025 mm3 per cells, k6 = 0.0004 mm3 per microg, k7 = 0.004 pg per cells per day, k8 = 0.015 pg per cells per day, k9 = 0.0015 pg per cells per day, k10 = 0.924 per day, k11 = 5 microg per cells per day, k12 = 0.001 microg per cells per day, d1 = 0.2 per day, d2 = 9.1 per day, d3 = 4 per day, d4 = 2.5 per day, d5 = 1.5e-05 mm3 per cells per day, d6 = 0.7 per day
  alpha = -0.197 * log10(H) + 0.4407